Butyric Acid
Cricetulus griseus, Comparative Toxicogenomics Database, MeSH D020148

Interactions in context:
- Butyric Acid results in decreased expression of and affects the localization of TP53 protein mutant form (PMID 16598767)
